Relations of Homo sapiens MIR597 in Comparative Toxicogenomics Database, through Pathway Commons

MIR597 is affected by Lactic Acid [PMID 30851411]; Silver [PMID 24974767]; bisphenol A [PMID 31601247, 36828454]; progesterone [PMID 22950660].